Reaction: NADH + H+ + Nitrite <-> NAD+ + H2O + Nitric oxide (SABIO-RK)

Bos taurus: xanthine oxidase (EC 1.17.3.2), XDH (P80457). Source: Characterization of the magnitude and kinetics of xanthine oxidase-catalyzed nitrite reduction. Evaluation of its role in nitric oxide generation in anoxic tissues (PMID 11312267).
  - Nitrite + NADH + H+ => H2O + Nitric oxide + NAD+; rate law Michaelis-Menten; 37 °C; Km(NADH) 0.000878 M, concentration(Nitrite) 0.001 M, concentration(unknown compound) 0.04 mg/ml, kcat 0.17 s^-1, concentration(NADH) 0.0005 to 0.004 M, Vmax 5.6e-07 mol s^-1 g^-1
  - H+ + NADH + Nitrite => NAD+ + H2O + Nitric oxide; rate law Michaelis-Menten; 37 °C; Vmax 9.2e-07 mol s^-1 g^-1, concentration(Nitrite) 0.0002 to 0.004 M, kcat 0.28 s^-1, concentration(NADH) 0.001 M, Km(Nitrite) 0.00225 M, concentration(unknown compound) 0.04 mg/ml
  - NADH + H+ + Nitrite => Nitric oxide + NAD+ + H2O; concentration(Nitrite) 0.001 M, Vmax 7e-07 ± 5e-08 mol s^-1 g^-1, concentration(Enzyme) 0.02 mg/ml, concentration(NADH) 0.001 M
  - NADH + Nitrite + H+ => Nitric oxide + NAD+ + H2O; Vmax 3e-07 ± 3e-08 mol s^-1 g^-1, concentration(Nitrite) 0.001 M, concentration(NADH) 0.001 M, concentration(Enzyme) 0.02 mg/ml
  - Nitrite + H+ + NADH => NAD+ + Nitric oxide + H2O; concentration(Nitrite) 0.001 M, concentration(NADH) 0.001 M, Vmax 1.1e-07 ± 1e-08 mol s^-1 g^-1, concentration(Enzyme) 0.02 mg/ml
Escherichia coli: nitric oxide dioxygenase (EC 1.14.12.17), hmp (P24232). Source: Flavohemoglobin detoxifies nitric oxide in aerobic, but not anaerobic, Escherichia coli. Evidence for a novel inducible anaerobic nitric oxide-scavenging activity (PMID 11751864).
  - Nitrite + H+ + NADH => Nitric oxide + NAD+ + H2O; recombinant; pH 7, 37 °C; concentration(Nitrite) 0.001 M, concentration(NADH) 0.0001 M, concentration(FAD) 1e-06 M, kcat 0.04 s^-1